cellobiose degradation locus of Lactococcus lactis (PUL0015)

Experimentally studied polysaccharide utilization locus (dbCAN-PUL).
Substrate: cellobiose
Direction: degradation
Organism: Lactococcus lactis
Genome: NC_009004.1, 1209752-1217592
Loci: LLMG_RS06265-LLMG_RS06290 (llmg_1239-llmg_1245)
Evidence: microarray
PMID: 28970222
CAZyme families: GH9
Paper: Disruption of a Transcriptional Repressor by an Insertion Sequence Element Integration Leads to Activation of a Novel Silent Cellobiose Transporter in Lactococcus lactis MG1363. 28970222, Appl Environ Microbiol. 2017 Nov 16;83(23). pii: AEM.01279-17. doi: 10.1128/AEM.01279-17. Print 2017 Dec 1.

Lactococcus lactis subsp. cremoris strains typically carry many dairy niche-specific adaptations. During adaptation to the milk environment these former plant strains have acquired various pseudogenes and insertion sequence elements indicative of ongoing genome decay and frequent transposition events in their genomes. Here we describe the reactivation of a silenced plant sugar utilization cluster in an L. lactis MG1363 derivative lacking the two main cellobiose transporters, PtcBA-CelB and PtcBAC, upon applying selection pressure to utilize cellobiose. A disruption of the transcriptional repressor gene llmg_1239 by an insertion sequence (IS) element allows expression of the otherwise silent novel cellobiose transporter Llmg_1244 and leads to growth of mutant strains on cellobiose. Llmg_1239 was labeled CclR, for cellobiose cluster repressor.IMPORTANCE Insertion sequences (ISs) play an important role in the evolution of lactococci and other bacteria. They facilitate DNA rearrangements and are responsible for creation of new genetic variants with selective advantages under certain environmental conditions. L. lactis MG1363 possesses 71 copies in a total of 11 different types of IS elements. This study describes yet another example of an IS-mediated adaptive evolution. An integration of IS981 or IS905 into a gene coding for a transcriptional repressor led to activation of the repressed gene cluster coding for a plant sugar utilization pathway. The expression of the gene cluster allowed assembly of a novel cellobiose-specific transporter and led to cell growth on cellobiose.

Genes in order:

LLMG_RS06270, 1227-2309 (+): signal transduction protein, SIS
LLMG_RS06280, 3316-5703 (+): CAZyme, GH9
LLMG_RS06285, 5684-6991 (+): transporter, TC 4.A.3.2.9
LLMG_RS06290, 7029-7841 (+): Cof-type HAD-IIB family hydrolase